B3GNT7 (HGNC:18811)
GO-CAM causal activity model. Organism: Homo sapiens.
Gene products: B3GNT7

Activities:
1. N-acetyllactosaminide beta-1,3-N-acetylglucosaminyltransferase activity, enabled by B3GNT7 [direct assay: PMID 14706853]
   part of: keratan sulfate proteoglycan biosynthetic process [PMID 14706853]
Other statements:
- B3GNT7
- N-acetyllactosaminide beta-1,3-N-acetylglucosaminyltransferase activity
- keratan sulfate proteoglycan biosynthetic process